Tropine Forming Tropinone Reductase Gene from Withania somnifera (Ashwagandha): Biochemical Characteristics of the Recombinant Enzyme and Novel Physiological Overtones of Tissue-Wide Gene Expression Patterns
Tropine Forming Tropinone Reductase Gene from Withania somnifera (Ashwagandha): Biochemical Characteristics of the Recombinant Enzyme and Novel Physiological Overtones of Tissue-Wide Gene Expression Patterns. Amit Kumar Kushwaha, et al. PLoS One. 2013;8(9):e74777. PMC3783447, F1

. Schematic representation of metabolic pathway of tropane alkaloid biosynthesis. TR-I, Tropinone reductase I; TR-II, Tropinone reductase II.
